Regulon: NsrR regulon
Organism: Burkholderia phymatum STM815
Source: RegPrecise 3
Regulator type: Transcription factor
Regulation mode: repressor
Size: 4 genes in 3 operons
Method: comparative genomics reconstruction; positions are relative to the first gene's start codon
Biological process: Nitrosative stress response
Effector: Nitric oxide
Regulator family: Rrf2
Regulator locus tag: Bphy_0937
Regulog: NsrR - Burkholderia

Regulated operons:
- PF01152. Site: CATGCTTTTAAAACACATC at -156 (score 4.3). Genes: PF01152 (Bphy_0936): Truncated hemoglobins.
- nsrR. Site: GATGTGTTTTAAAAGCATG at -70 (score 4.3). Genes: nsrR (Bphy_0937): Nitrite-sensitive transcriptional repressor NsrR.
- hcp-hcr. Site: CATGCGCAGACGATCCATA at -67 (score 3.8). Genes: hcp (Bphy_6194): Hydroxylamine reductase (EC 1.7.-.-); hcr (Bphy_6193): NADH oxidoreductase hcr (EC 1.-.-.-).
